One subsystem of iECS88_1305, a genome-scale metabolic model of Escherichia coli S88: 20 reactions and 5 genes.

- 3-Phospho-D-glycerate [extracellular space] <=> 3-Phospho-D-glycerate [periplasm]. 3 Phospho D glycerate transport via diffusion extracellular to periplasm, encoded by phoE or ompN or ompC.
- Deoxyribose [extracellular space] <=> Deoxyribose [periplasm]. Deoxyribose transport via diffusion extracellular to periplasm, encoded by phoE or ompN or ompC.
- Salmochelin-SX [extracellular space] <=> Salmochelin-SX [periplasm]. Salmochelin SX via diffusion extracellular to periplasm, encoded by phoE or ompN or ompC.
- Isocitrate [extracellular space] <=> Isocitrate [periplasm]. Citrate transport via diffusion extracellular to periplasm, encoded by phoE or ompN or ompC.
- Oxaloacetate [extracellular space] <=> Oxaloacetate [periplasm]. Oxaloacetate transport via diffusion extracellular to periplasm (EC 5.3.2.2), encoded by ompN or phoE or ompC.
- Tetrathionate [extracellular space] <=> Tetrathionate [periplasm]. Tetrathionate transport via diffusion extracellular to periplasm, encoded by phoE or ompN or ompC.
- D-Tagatose [extracellular space] <=> D-Tagatose [periplasm]. D Tagatose transport via diffusion extracellular to periplasm, encoded by phoE or ompN or ompC.
- Cis-Aconitate [extracellular space] <=> Cis-Aconitate [periplasm]. Cisaconitat transport via diffusion extracellular to periplasm, encoded by phoE or ompN or ompC.
- L Cystine [extracellular space] <=> L Cystine [periplasm]. L cystine transport via diffusion extracellular to periplasm, encoded by phoE or ompN or ompC.
- Aminoimidazole-riboside [extracellular space] <=> Aminoimidazole-riboside [periplasm]. Aminoimidazole riboside transport via diffusion extracellular to periplasm, encoded by phoE or ompN or ompC.
- 2-Aminoethylphosphonate [extracellular space] <=> 2-Aminoethylphosphonate [periplasm]. AEP transport via diffusion extracellular to periplasm, encoded by phoE or ompN or ompC.
- D-Glycerate 2-phosphate [extracellular space] <=> D-Glycerate 2-phosphate [periplasm]. D Glycerate 2 phosphate transport via diffusion extracellular to periplasm, encoded by phoE or ompN or ompC.
- Formamide [extracellular space] <=> Formamide [periplasm]. Formamide transport via diffusion extracellular to periplasm, encoded by phoE or ompN or ompC.
- Cellobiose [extracellular space] <=> Cellobiose [periplasm]. Cellobiose transport transport via diffusion extracellular to periplasm, encoded by phoE or ompF or ompN or ompC.
- Cellobiose [periplasm] => Cellobiose [cytosol]. Cellobiose transport via permease, encoded by ECS88_1610.
- 3 Hydroxyphenylacetic acid [extracellular space] <=> 3 Hydroxyphenylacetic acid [periplasm]. 3 hydroxyphenylacetic acid transport via diffusion extracellular to periplasm, encoded by phoE or ompF or ompN or ompC.
- D Galactosamine [extracellular space] <=> D Galactosamine [periplasm]. D Galactosamine transport transport via diffusion extracellular to periplasm, encoded by phoE or ompF or ompN or ompC.
- Salicin [extracellular space] <=> Salicin [periplasm]. Salicin transport transport via diffusion extracellular to periplasm, encoded by phoE or ompF or ompN or ompC.
- Salicin [periplasm] => Salicin [cytosol]. Salicin transport via permease, encoded by ECS88_1610.
- Raffinose [extracellular space] <=> Raffinose [periplasm]. Raffinose transport transport via diffusion extracellular to periplasm, encoded by phoE or ompF or ompN or ompC.

Subsystem: Transport Outer Membrane Porin